Ligand: lanifibranor
Type: synthetic organic

Targets:
1. Peroxisome proliferator-activated receptor-α [PPARA] (agonist; pEC50 5.8; human; PMID 29446942)
2. Peroxisome proliferator-activated receptor-β/δ [PPARD] (agonist; pEC50 6.1; human; PMID 29446942)
3. Peroxisome proliferator-activated receptor-γ [PPARG] (agonist; pEC50 6.7; human; PMID 29446942)